Pathway figure: The currently accepted bacterial F420 biosynthesis pathway
Paper: A revised biosynthetic pathway for the cofactor F420 in prokaryotes. Ghader Bashiri, et al. Nat Commun. 2019;10:1558. PMC6450877, F1

Caption: The currently accepted bacterial F420 biosynthesis pathway. The pathway is composed of two branches. In the first branch tyrosine is condensed with the flavin biosynthesis intermediate 5-amino-6-ribitylamino-2,4-(1H,3H)-pyrimidinedione by FbiC/CofGH to produce the riboflavin level chromophore Fo. In the second branch, l-lactic acid is phosphorylated in a guanosine-5ʹ-triphosphate (GTP)-dependent manner by the hypothetical l-lactate kinase CofB to produce 2-phospho-l-lactate (2-PL). This compound is subsequently guanylylated by FbiD/CofC to produce the unstable intermediate l-lactyl-2-diphospho-5ʹ-guanosine (LPPG). The two branches merge as the 2-phospho-l-lactyl moiety of LPPG is transferred to Fo through the action of FbiA/CofD to produce F420-0. Mature F420 is then produced through glutamylation of F420-0 by FbiB/CofE. “Fbi” refers to bacterial proteins, whereas “Cof” represents archaeal ones
